D-2-hydroxyacid dehydrogenase (NADP+)
KEGG ortholog K17064
Symbol: ddh
EC: 1.1.1.272

Reactions catalysed:
* (R)-2-Hydroxyacid + NADP+ <=> 2-Oxo acid + NADPH + H+ (R10528)

Functional classification:
* KEGG Orthology (KO) > Not Included in Pathway or Brite > Unclassified: metabolism > Enzymes with EC numbers
* Enzymes > 1. Oxidoreductases > 1.1  Acting on the CH-OH group of donors > 1.1.1  With NAD+ or NADP+ as acceptor > 1.1.1.272  D-2-hydroxyacid dehydrogenase (NADP+)

Cross-references:
* GO: 0050578

References:
* Domenech J and Ferrer J. A new D-2-hydroxyacid dehydrogenase with dual coenzyme-specificity from Haloferax mediterranei, sequence analysis and heterologous overexpression. Biochim Biophys Acta 1760:1667-74 (2006) doi:10.1016/j.bbagen.2006.08.024
